Reaction: water (CHEBI:15377) + D-alanyl-D-alanine (CHEBI:16576) => D-alanine (CHEBI:15570) + D-alanine (CHEBI:15570)

Mechanism proposal 1 (rating 3 of 3): The reaction proceeds via nucleophilic attack by Ser 62 on the peptide substrate, activated by proton abstraction by Lys 62. Lys 62's pKa is lowered sufficiently for it to carry out this role by contacts with Tyr 153 and Asn 155. This forms a tetrahedral intermediate, which collapses, assisted by protonation of the leaving group by Lys 65 to form an acyl enzyme intermediate. Hydrolysis of this intermediate by a water molecule, activated by deprotonation by Tyr 153 leads to the products of the peptidase reaction.
Step 1. 
References: (PMID:10986464); (PMID:26513520)

Catalytic residues:
- Tyr153 (Tyr153 in PDB 1ei5 chain A, CATH 3.40.710.10): electrostatic stabiliser, proton shuttle (general acid/base)
- Asn155 (Asn155 in PDB 1ei5 chain A, CATH 3.40.710.10): electrostatic stabiliser
- His287 (His287 in PDB 1ei5 chain A, CATH 3.40.710.10): electrostatic stabiliser
- Ser62 (Ser62 in PDB 1ei5 chain A, CATH 3.40.710.10): covalently attached
- Lys65 (Lys65 in PDB 1ei5 chain A, CATH 3.40.710.10): proton shuttle (general acid/base)

The enzyme is D-stereospecific aminopeptidase (peptidase S12 family) (EC 3.4.11.19), M-CSA entry 782. Reference protein: dap (Q9ZBA9) of Brucella anthropi (Ochrobactrum anthropi).
Antibiotic resistance to the beta lactam family of antibiotics, which includes penicillin, is often conferred to bacteria by serine beta lactamases which can break down the inhibitor to harmless products. They are believed to have evolved from D amino peptidases, which hydrolyse the peptide bond between two D amino acids after the N terminal residue. DAP from Othrobacrum anthropi is one such peptidase, and is inhibited by beta lactams. Study of this protein will thus reveal details of how the antibiotic resistance conferring peptidases work. It is found to show significant active site homology with other penicillin binding proteins, including the serine beta lactamases, but very low sequence identity with either group, suggesting that it is part of a novel family which may have given rise to the resistance-conferring enzymes.
